Fatty acid biosynthesis in Rickettsia canadensis (strain McKiel)

Class: Lipid metabolism

Member: Acyl carrier protein, gene acpP (A1E_04875), UniProt A8EZW3
  Location: Cytoplasm
  Function: Carrier of the growing fatty acid chain in fatty acid biosynthesis.
  Evidence for the pathway: by sequence model
Member: Beta-ketoacyl-[acyl-carrier-protein] synthase III, gene fabH (A1E_04950), UniProt A8EZX3, EC 2.3.1.180
  malonyl-[ACP] + acetyl-CoA + H(+) = 3-oxobutanoyl-[ACP] + CO2 + CoA [RHEA:12080]
  Location: Cytoplasm
  Function: Catalyzes the condensation reaction of fatty acid synthesis by the addition to an acyl acceptor of two carbons from malonyl-ACP. Catalyzes the first condensation reaction which initiates fatty acid synthesis and may therefore play a role in governing the total rate of fatty acid production. Possesses both acetoacetyl-ACP synthase and acetyl transacylase activities. Its substrate specificity determines the biosynthesis of branched-chain and/or straight-chain of fatty acids.
  Evidence for the pathway: by sequence model
